Interleukin-22 signaling pathway
Role of interleukin-22 in inflammatory bowel disease. Lin-Jing Li, et al. World J Gastroenterol. 2014 Dec 28;20(48):18177-18188. PMC4277955, F1

Interleukin-22 signaling pathway. IL-22 binds to a heterodimeric receptor composed of IL-10R2 and IL-22R1, activating JAK1 and TYK2, which self-phosphorylate, resulting in binding and phosphorylation of STAT3. Then, STAT3 translocates to the nucleus and induces target genes. IL: Interleukin; JAK: Janus kinase; TYK: Tyrosine protein kinase; STAT: Signal transducer and activator of transcription.

Possible Homo sapiens genes, matched automatically to the figure's text: TYK2, JAK1, STAT3
